MSY1 (SGD:S000006018)
Organism: Saccharomyces cerevisiae S288C
Type: Gene Ontology causal activity model

Annotated activities:
- MSY1 has no recorded biological process [no data found: GO_REF:0000015]
- MSY1 has tyrosine-tRNA ligase activity [genetic interaction: PMID 3315228]
Other statements:
- MSY1 (located in mitochondrion) [high throughput direct assay: PMID 14576278]
- MSY1 (located in mitochondrion) [high throughput direct assay: PMID 16823961]
- MSY1 (located in mitochondrion) [high throughput direct assay: PMID 24769239]
- MSY1 (located in mitochondrion) [mutant phenotype: PMID 3315228]